Causal activity model. Organism: Mus musculus.

1. activity of Blvra [mutant phenotype: PMID 25239864]
   is causally upstream of or within MAPK cascade [mutant phenotype: PMID 25239864]
2. activity of Blvra [mutant phenotype: PMID 25239864]
   is causally upstream of or within canonical NF-kappaB signal transduction [mutant phenotype: PMID 25239864]
3. activity of Blvra [mutant phenotype: PMID 25239864]
   is causally upstream of or within phosphatidylinositol 3-kinase/protein kinase B signal transduction [mutant phenotype: PMID 25239864]
4. activity of Blvra [mutant phenotype: PMID 25239864]
   is causally upstream of or within negative regulation of apoptotic process [mutant phenotype: PMID 25239864]
5. activity of Blvra [mutant phenotype: PMID 25239864]
   is causally upstream of or within apoptotic DNA fragmentation [mutant phenotype: PMID 25239864]
6. activity of Blvra [mutant phenotype: PMID 25239864]
   is causally upstream of or within reactive oxygen species biosynthetic process [mutant phenotype: PMID 25239864]
7. activity of Blvra [mutant phenotype: PMID 25239864]
   is causally upstream of or within response to lipopolysaccharide [mutant phenotype: PMID 25239864]
8. activity of Blvra [mutant phenotype: PMID 25239864]
   is causally upstream of or within gene expression [mutant phenotype: PMID 25239864]
9. activity of Blvra [mutant phenotype: PMID 25239864]
   is causally upstream of or within cytokine production [mutant phenotype: PMID 25239864]
10. activity of Blvra [mutant phenotype: PMID 25239864]
   is causally upstream of or within step 11 (inflammatory response) [mutant phenotype: PMID 25239864]
11. inflammatory response
   part of: response to lipopolysaccharide [PMID 25239864]
12. activity of Blvra [mutant phenotype: PMID 25239864]
   is causally upstream of or within ear development [mutant phenotype: PMID 25239864]

Gene products: Blvra

Model: Blvra mouse PMID:25239864